aminoglutethimide
Type: synthetic organic, approved drug

Targets:
1. CYP11A1 (inhibitor, inhibition; pIC50 4.5; hamster; PMID 1825337)
2. CYP19A1 [CYP19A1] (inhibitor, inhibition; human; PMID 19470632)